Reaction: D-glucose (MNXM1364061) + 4-hydroxycinnamyl alcohol (MNXM1368976) = 4-hydroxycinnamyl alcohol 4-beta-D-glucoside (MNXM1370793) + H2O (WATER)
Mass and charge balanced.

The same reaction in each source database:
- SABIO-RK: H2O + 4-Hydroxycinnamyl alcohol 4-D-glucoside = D-Glucose + 4-Coumaryl alcohol

Names: beta-glucosidase
EC numbers: 3.2.1.21 (beta-glucosidase)
Source identifiers: SABIO-RK 3741
MetaNetX MNXR198717
